# fatty acid alpha-dioxygenase
KEGG ortholog K10529
Symbol: DOX
EC: 1.13.11.92

Reactions catalysed:
  (9Z,12Z,15Z)-Octadecatrienoic acid + Oxygen <=> 2(R)-HPOT (R12775)

Pathways:
  alpha-Linolenic acid metabolism (map00592)
  Biosynthesis of secondary metabolites (map01110)

Functional classification:
  Enzymes > 1. Oxidoreductases > 1.13  Acting on single donors with incorporation of molecular oxygen (oxygenases) > 1.13.11  With incorporation of two atoms of oxygen > 1.13.11.92  fatty acid alpha-dioxygenase

Genes in model organisms:
  Arabidopsis thaliana (thale cress): ALPHA_DOX2, DOX1
  Oryza sativa japonica (Japanese rice): 4352160

References:
  Hamberg M et al. alpha-oxidation of fatty acids in higher plants. Identification of a pathogen-inducible oxygenase (piox) as an alpha-dioxygenase and biosynthesis of 2-hydroperoxylinolenic acid. J Biol Chem 274:24503-13 (1999) PMID:10455113
  Bannenberg G et al. Functional analysis of alpha-DOX2, an active alpha-dioxygenase critical for normal development in tomato plants. Plant Physiol 151:1421-32 (2009) PMID:19759339
  Meisner AK et al. Fatty acid alpha-dioxygenase from Pisum sativum: temporal and spatial regulation during germination and plant development. J Plant Physiol 166:333-43 (2009) PMID:18760499
